Lysine biosynthesis in Komagataella pastoris
Subsystem of Irani2015 - Genome-scale metabolic model of P.pastoris N-glycosylation (BioModels BIOMD0000001096), a genome-scale metabolic model of Komagataella pastoris. It holds 10 reactions and 6 genes.

- Homocitrate_C7H10O7 <-> H2O_H2O + Homo-cis-aconitate_C7H8O6 in the mitochondrion. 2-Hydroxybutane-1,2,4-tricarboxylate hydro-lyase, encoded by PAS_chr4_0795.
- Homoisocitrate_C7H10O7 <-> H2O_H2O + Homo-cis-aconitate_C7H8O6 in the mitochondrion. Homoisocitrate hydro-lyase, encoded by PAS_chr4_0795.
- Oxaloglutarate_C7H8O7 <-> CO2_CO2 + 2-Oxoadipate_C6H8O5 in the cytosol. (1R,2S)-1-hydroxybutane-1,2,4-tricarboxylate:NAD+ oxidoreductase, encoded by PAS_chr2-2_0168.
- L-Glutamate_C5H9NO4 + 2-Oxoadipate_C6H8O5 <-> 2-Oxoglutarate_C5H6O5 + L-2-Aminoadipate_C6H11NO4 in the cytosol. L-2-aminoadipate:2-oxoglutarate aminotransferase, encoded by PAS_chr1-4_0608.
- H2O_H2O + NAD+_C21H27N7O14P2 + N6-(L-1,3-Dicarboxypropyl)-L-lysine_C11H20N2O6 <-> NADH_C21H29N7O14P2 + H+_H + 2-Oxoglutarate_C5H6O5 + L-Lysine_C6H14N2O2 in the cytosol. N6-(L-1,3-Dicarboxypropyl)-L-lysine:NAD+ oxidoreductase, encoded by PAS_chr1-1_0447.
- NAD+_C21H27N7O14P2 + Homoisocitrate_C7H10O7 <-> NADH_C21H29N7O14P2 + H+_H + Oxaloglutarate_C7H8O7 in the cytosol. (1R,2S)-1-hydroxybutane-1,2,4-tricarboxylate:NAD+ oxidoreductase, encoded by PAS_chr2-2_0168.
- NADH_C21H29N7O14P2 + H+_H + alpha-Aminoadipoyl-S-acyl enzyme_C6H10NO3SR -> NAD+_C21H27N7O14P2 + Holo-Lys2_HSR + L-2-Aminoadipate 6-semialdehyde_C6H11NO3 in the cytosol. L-2-Aminoadipate-6-semialdehyde:NAD(P)+ 6-oxidoreductase, encoded by PAS_chr1-4_0153.
- L-2-Aminoadipate adenylate_C16H23N6O10P + Holo-Lys2_HSR -> AMP_C10H14N5O7P + alpha-Aminoadipoyl-S-acyl enzyme_C6H10NO3SR in the cytosol. L-2-Aminoadipate-6-semialdehyde:NAD(P)+ 6-oxidoreductase, encoded by PAS_chr1-4_0153.
- H+_H + NADPH_C21H30N7O17P3 + L-Glutamate_C5H9NO4 + L-2-Aminoadipate 6-semialdehyde_C6H11NO3 <-> H2O_H2O + NADP+_C21H28N7O17P3 + N6-(L-1,3-Dicarboxypropyl)-L-lysine_C11H20N2O6 in the cytosol. N6-(L-1,3-Dicarboxypropyl)-L-lysine:NADP+ oxidoreductase, encoded by PAS_chr3_0528.
- ATP_C10H16N5O13P3 + L-2-Aminoadipate_C6H11NO4 -> Diphosphate_H4O7P2 + L-2-Aminoadipate adenylate_C16H23N6O10P in the cytosol. L-2-Aminoadipate-6-semialdehyde:NAD+ 6-oxidoreductase, encoded by PAS_chr1-4_0153.